Uroporphyrinogen-III synthase (HEM4, YOR278W, UniProt P06174); also called UROIIIS, UROS, Hydroxymethylbilane hydrolyase [cyclizing], Uroporphyrinogen-III cosynthase

Organism: Saccharomyces cerevisiae S288C
EC: 4.2.1.75
General function: Involved in uroporphyrinogen-III synthase activity
Specific function: Catalyzes cyclization of the linear tetrapyrrole, hydroxymethylbilane, to the macrocyclic uroporphyrinogen III

Reactions:
Hydroxymethylbilane => Uroporphyrinogen III + water

Pathways:
Porphyrin and chlorophyll metabolism (ec00860)

Metabolites:
Hydroxymethylbilane; Uroporphyrinogen III; water

Gene Ontology:
Function: lyase activity; carbon-oxygen lyase activity; hydro-lyase activity; uroporphyrinogen-III synthase activity; catalytic activity
Process: biosynthetic process; cellular biosynthetic process; heterocycle biosynthetic process; tetrapyrrole biosynthetic process; metabolic process

References:
PMID 2834088, PMID 8896271, PMID 9169874, PMID 7597845, PMID 14562106